Osteoclasts and osteoarthritis: Novel intervention targets and therapeutic potentials during aging
Osteoclasts and osteoarthritis: Novel intervention targets and therapeutic potentials during aging. Haojue Wang, et al. Aging Cell. 2024 Apr;23(4):e14092. PMC11019147, F4

Reactive oxygen species (ROS)‐related signaling pathway in osteoclast. ROS mediate osteoclast activation is closely related to age‐associated alterations. ROS production is indispensable for downstream signaling transduction. However, during the aging process, the generation of ROS is robustly increased due to mitochondrial dysfunction and a disordered scavenger system, thus resulting in the upregulation of osteoclastic gene expression. AP1, activator protein‐1; DOCK, dedicator of cytokinesis; ELMO, engulfment and cell motility; ERK, extracellular regulated MAP kinase; FOXO, forkhead box protein; GDP, guanosine diphosphate; GSK3β, glycogen synthase kinase 3beta; GTP, guanosine triphosphate; IKKα, inhibitor of NF‐κB kinase subunit α; IKKβ, inhibitor of NF‐κB kinase subunit β; IκBα, NF‐kappa‐B inhibitor α; JNK, c‐Jun N‐terminal kinase; MAPK, mitogen‐activated protein kinases; NEMO, NF‐κB essential modulator; NFATc1, nuclear factor of activated T cells 1; NF‐κB, nuclear factor kappa B; NOX1, nicotinamide adenine dinucleotide phosphate oxidase 1; Nrf2, nuclear factor E2‐related factor 2; PI3K, phosphoinositide 3‐kinase; PLCγ1, phospholipase C gamma1; RANK, receptor activation of NF‐κB; RANKL, receptor activation of NF‐κB ligand; SIRT, sirtuin; TRAF6, tumor necrosis factor receptor‐associated factor 6.

Possible Homo sapiens genes, matched automatically to the figure's text: TRAF6, RAC1, PLCG1, NFATC1, GSK3B
